EC 4.2.3.113: terpinolene synthase (BRENDA)
Reaction: geranyl diphosphate = terpinolene + diphosphate
Class: Lyases > Carbon-oxygen lyases > Acting on phosphates
Synonyms: (+)-3-carene synthase, (+)-pinene cyclase, (-)-pinene cyclase, ag9, JF67, LaLIMS_RR, limonene synthase, LIMS, PmeTPS2, TPS-3car1, TPS-3car2, TPS-3car3, TPS-sab, TPS2
MetaCyc pathways: monoterpene biosynthesis

Protein in Picea sitchensis: TPS-3car1 (F1CKI6), TPS-3car2 (F1CKI8), TPS-3car3 (F1CKI9), TPS-sab (F1CKJ1) (TPS-3car1 (F1CKI6): isoform TPS-3car1; TPS-3car2 (F1CKI8): isoform TPS-3car2; TPS-3car3 (F1CKI9): isoform TPS-3car3; TPS-sab (F1CKJ1): isoform TPS-sab) [Roach 2014]
Substrates and products in Picea sitchensis: 2 geranyl diphosphate -> (+)-car-3-ene + terpinolene + 2 diphosphate (product: wild-type produces 46.2% (+)-car-3-ene, 8.8% (-)-sabinene, 29.7% terpinolene) [Roach 2014]; 2 geranyl diphosphate -> (+)-car-3-ene + terpinolene + 2 diphosphate (product: wild-type produces 67.5% (+)-car-3-ene, 6.9% (-)-sabinene, 15.4% terpinolene) [Roach 2014]; 2 geranyl diphosphate -> (-)-sabinene + terpinolene + 2 diphosphate (product: wild-type produces 1.3% (+)-car-3-ene, 44.7% (-)-sabinene, 35.9% terpinolene) [Roach 2014]; geranyl diphosphate -> terpinolene + diphosphate (product: wild-type produces 49% (+)-car-3-ene, 8.7% (-)-sabinene, 24.7% terpinolene) [Roach 2014]
KM in Picea sitchensis: 0.0153 mM for geranyl diphosphate (mutant L596F, 30°C, pH not specified in the publication) [Roach 2014]; 0.0158 mM for geranyl diphosphate (wild-type, 30°C, pH not specified in the publication) [Roach 2014]; 0.0202 mM for geranyl diphosphate (mutant A595G/F596L/L599F, 30°C, pH not specified in the publication) [Roach 2014]; 0.0316 mM for geranyl diphosphate (mutant F596L, 30°C, pH not specified in the publication) [Roach 2014]; 0.0357 mM for geranyl diphosphate (wild-type, 30°C, pH not specified in the publication) [Roach 2014]
kcat in Picea sitchensis: 0.0352 s-1 for geranyl diphosphate (mutant A595G/F596L/L599F, 30°C, pH not specified in the publication) [Roach 2014]; 0.0825 s-1 for geranyl diphosphate (mutant F596L, 30°C, pH not specified in the publication) [Roach 2014]; 0.098 s-1 for geranyl diphosphate (wild-type, 30°C, pH not specified in the publication) [Roach 2014]; 0.545 s-1 for geranyl diphosphate (wild-type, 30°C, pH not specified in the publication) [Roach 2014]; 0.643 s-1 for geranyl diphosphate (mutant L596F, 30°C, pH not specified in the publication) [Roach 2014]
kcat/KM in Picea sitchensis: 0.0017 mM-1 s-1 for geranyl diphosphate (mutant A595G/F596L/L599F, 30°C, pH not specified in the publication) [Roach 2014]; 0.0027 mM-1 s-1 for geranyl diphosphate (mutant F596L, 30°C, pH not specified in the publication) [Roach 2014]; 0.0062 mM-1 s-1 for geranyl diphosphate (wild-type, 30°C, pH not specified in the publication) [Roach 2014]; 0.0153 mM-1 s-1 for geranyl diphosphate (wild-type, 30°C, pH not specified in the publication) [Roach 2014]; 0.042 mM-1 s-1 for geranyl diphosphate (mutant L596F, 30°C, pH not specified in the publication) [Roach 2014]
Localisation in Picea sitchensis: chloroplast [Roach 2014]
Variants in Picea sitchensis: A595G (shift in product profile, mutant produces 2.4% (+)-car-3-ene, 39% (-)-sabinene, 33.3% terpinolene) [Roach 2014]; A595G/F596L/L599F (shift in product profile, mutant produces 42.3% (+)-car-3-ene, 7.3% (-)-sabinene, 20.1% terpinolene) [Roach 2014]; F596E (shift in product profile, mutant produces 0.5% (+)-car-3-ene, 10.2% (-)-sabinene, 5.7% terpinolene, 70.9% limonene) [Roach 2014]; F596G (shift in product profile, mutant produces 10.0% (+)-car-3-ene, 11.2% (-)-sabinene, 17.3% terpinolene, 27.0% myrcene, 17.0% limonene) [Roach 2014]; F596H (shift in product profile, mutant produces 2.1% (+)-car-3-ene, 46.5% (-)-sabinene, 27.1% terpinolene) [Roach 2014]; F596L (shift in product profile, mutant produces 28.6% (+)-car-3-ene, 42.8% (-)-sabinene, 36.4% terpinolene) [Roach 2014]; F596R (inactive) [Roach 2014]; G595A/L596F/F599L (shift in product profile, mutant produces 1.8% (+)-car-3-ene, 23.3% (-)-sabinene, 55.2% terpinolene) [Roach 2014]; G595A/L596F/F599L (shift in product profile, mutant produces 4.7% (+)-car-3-ene, 47.4% (-)-sabinene, 35.2% terpinolene) [Roach 2014]; G595A/L596F/F599L (shift in product profile, mutant produces 5.4% (+)-car-3-ene, 29.0% (-)-sabinene, 26.4% terpinolene) [Roach 2014]; L596F (shift in product profile, mutant produces 12.3% (+)-car-3-ene, 37.4% (-)-sabinene, 35.4% terpinolene) [Roach 2014]; L596F (shift in product profile, mutant produces 5% (+)-car-3-ene, 20.9% (-)-sabinene, 53.5% terpinolene) [Roach 2014]; L596F (shift in product profile, mutant produces 9.2% (+)-car-3-ene, 20.2% (-)-sabinene, 32.2% terpinolene) [Roach 2014]; L599F (shift in product profile, mutant produces 1.5% (+)-car-3-ene, 20.2% (-)-sabinene, 32.2% terpinolene) [Roach 2014]; construction of a series of domain swaps and site-directed substitutions between (-)-sabinene synthase and (+)-3-carene synthase isoforms to explore which regions and specific amino acids of these enzymes affect the differences of their product profiles. The amino acid in position 596 is critical for product profiles dominated by (+)-3-carene in (+)-3-carene synthase isoforms. A leucine in this position promotes formation of (+)-3-carene, whereas phenylalanine promotes (-)-sabinene [Roach 2014]; construction of a series of domain swaps and site-directed substitutions between (-)-sabinene synthase and (+)-3-carene synthase isoforms to explore which regions and specific amino acids of these enzymes affect the differences of their product profiles. The amino acid in position 596 is critical for product profiles dominated by or (-)-sabinene. A leucine in this position promotes formation of (+)-3-carene, whereas phenylalanine promotes (-)-sabinene [Roach 2014]
Variants in Picea sitchensis: S589A (shift in product profile, mutant produces 1.2% (+)-car-3-ene, 42.9% (-)-sabinene, 35.5% terpinolene) [Roach 2014]
Names used in Picea sitchensis: (+)-3-carene synthase [Roach 2014]; TPS-3car1 [Roach 2014]; TPS-3car2 [Roach 2014]; TPS-3car3 [Roach 2014]; TPS-sab [Roach 2014]

Protein in Salvia officinalis: studied in [Croteau 1989]
Substrates and products in Salvia officinalis: (3R)-linalyl diphosphate -> terpinolene + diphosphate (product: products are 17% (-)-alpha-pinene, 9% beta-pinene, 3% camphene, 28% limonene, 9% terpinolene, 23% myrcene, 3% cis-ocimene, 13% trans-ocimene) [Croteau 1989]; (3R)-linalyl diphosphate -> terpinolene + diphosphate (product: products are 62% (+)-alpha-pinene, 6% camphene, 11% limonene, 7% terpinolene, 10% myrcene, 1% cis-ocimene, 4% trans-ocimene) [Croteau 1989]; (3S)-linalyl diphosphate -> terpinolene + diphosphate (product: products are 15% (-)-alpha-pinene, 18% beta-pinene, 12% camphene, 11% limonene, 6% terpinolene, 23% myrcene, 3% cis-ocimene, 8% trans-ocimene) [Croteau 1989]; (3S)-linalyl diphosphate -> terpinolene + diphosphate (product: products are 9% (+)-alpha-pinene, 9% camphene, 34% limonene, 28%% terpinolene, 11% myrcene, 2% cis-ocimene, 6% trans-ocimene) [Croteau 1989]; geranyl diphosphate -> terpinolene + diphosphate (product: products are 28% (-)-alpha-pinene, 35% beta-pinene, 24% camphene, 5% limonene, 2% terpinolene, 6% myrcene) [Croteau 1989]; geranyl diphosphate -> terpinolene + diphosphate (product: products are 49% (+)-alpha-pinene, 30% camphene, 10% limonene, 5% terpinolene, 6% myrcene) [Croteau 1989]; reaction follows a cisoid, anti-endo-pattern. In the case of geranyl diphosphate, a preassociation mechanism is suggested in which optimum folding of the terpenyl chain precedes the initial ionization step. The alternate substratse are ionized by the cyclases prior to their achieving the optimum orientation for bicyclization [Croteau 1989]; neryl diphosphate -> terpinolene + diphosphate (product: products are 14% (+)-alpha-pinene, 9% camphene, 62% limonene, 8% terpinolene, 6% myrcene) [Croteau 1989]; neryl diphosphate -> terpinolene + diphosphate (product: products are 18% (-)-alpha-pinene, 18% beta-pinene, 12% camphene, 42% limonene, 9% terpinolene, 9% myrcene) [Croteau 1989]
KM in Salvia officinalis: 0.0021 mM for geranyl diphosphate (pH 6.5, 30°C) [Croteau 1989]; 0.0021 mM for neryl diphosphate (pH 6.5, 30°C) [Croteau 1989]; 0.003 mM for geranyl diphosphate (pH 6.5, 30°C) [Croteau 1989]; 0.0035 mM for (3S)-linalyl diphosphate (pH 6.5, 30°C) [Croteau 1989]; 0.0035 mM for (3R)-linalyl diphosphate (pH 6.5, 30°C) [Croteau 1989]; 0.004 mM for (3R)-linalyl diphosphate (pH 6.5, 30°C) [Croteau 1989]; 0.0049 mM for (3S)-linalyl diphosphate (pH 6.5, 30°C) [Croteau 1989]; 0.006 mM for neryl diphosphate (pH 6.5, 30°C) [Croteau 1989]
Names used in Salvia officinalis: (+)-pinene cyclase [Croteau 1989]; (-)-pinene cyclase [Croteau 1989]

Protein in Actinidia chinensis: A0A075EB43 (cv. Hort16A) [Nieuwenhuizen 2015]
Natural substrates and products in Actinidia chinensis: geranyl diphosphate -> terpinolene + diphosphate [Nieuwenhuizen 2015]; the enantiomeric composition of terpenes produced by AaTPS1 in vitro and those produced in ripe Actinidia arguta cv. Hortgem Tahi fruit (stage a3/a4) are very similar [Nieuwenhuizen 2015]
Substrates and products in Actinidia chinensis: the recombinant AaTPS1 enzyme catalyzes the conversion of geranyl diphosphate to both cyclic and noncyclic monoterpene products, kinetics, overview. Specifically, alpha-terpinolene is the predominant terpene produced, accounting for approximately 67% of the total monoterpenes, followed by beta-myrcene (10%), predominantly (S)-limonene (9%), and smaller amounts of alpha-pinene, linalool, and alpha-terpineol. Farnesyl diphosphate is no substrate [Nieuwenhuizen 2015]
Metals and ions in Actinidia chinensis: Mg2+ (activates, Km is 1.5 mM) [Nieuwenhuizen 2015]; Mn2+ (activates, preferred, Km is 0.020 mM) [Nieuwenhuizen 2015]; requirement for a divalent metal ion cofactor. AaTPS1 favors Mn2+ over Mg2+ and shows a 3fold increase in Vmax with Mn2+ compared to Mg2+. K+ has no effect the enzyme activity [Nieuwenhuizen 2015]
Function in Actinidia chinensis: evolution (Actinidia chinensis terpene synthase1 (AcTPS1) is identified as part of an array of eight tandemly duplicated genes. Actinidia arguta AaTPS1 and Actinidia chinensis AcTPS1 likely originate from a common ancestral gene, phylogenetic analysis of the AaTPS1 and AcTPS1) [Nieuwenhuizen 2015]; malfunction (transcription factors AaNAC2, AaNAC3, and AaNAC4 bind a 28-bp fragment of the proximal NAC binding site in the Actinidia arguta TPS1 promoter but not the Actinidia chinensis AcTPS1 promoter, where the NAC binding site is mutated. Activation can be restored by reintroducing multiple repeats of the 12-bp NAC core-binding motif. The absence of NAC transcriptional activation in ripe Actinidia chinensis fruit can account for the low accumulation of AcTPS1 transcript, protein, and monoterpene volatiles in this species) [Nieuwenhuizen 2015]; physiological function (high rates of terpinolene production in ripe Actinidia arguta fruit are correlated with increasing gene and protein expression of Actinidia arguta terpene synthase1 (AaTPS1) and correlates with an increase in transcript levels of the 2-C-methyl-D-erythritol 4-phosphate pathway enzyme 1-deoxy-D-xylulose-5-phosphate synthase (DXS). Importance of NAC transcription factors in controlling monoterpene production and other traits in ripening fruits) [Nieuwenhuizen 2015]
Localisation in Actinidia chinensis: chloroplast [Nieuwenhuizen 2015]
Source tissue in Actinidia chinensis: fruit (ripe, gene AcTPS1 expression and terpene production are observed only at low levels in developing fruit. AaTPS1 expression increases sharply during fruit ripening, with the highest levels of expression being found in overripe fruit) [Nieuwenhuizen 2015]; rates of volatile terpene release by Actinidia arguta cv. Hortgem Tahi and Actinidia chinensis cv. Hort16A during fruit development and ripening [Nieuwenhuizen 2015]
Cloning in Actinidia chinensis: gene TPS1, Actinidia chinensis terpene synthase1 (AcTPS1) is identified as part of an array of eight tandemly duplicated genes, phylogenetic analysis, quantitative PCR enzyme expression analysis, recombinant expression of His-tagged enzyme in Escherichia coli strain BL21(DE3) [Nieuwenhuizen 2015]
Purification in Actinidia chinensis: recombinant His-tagged enzyme from Escherichia coli strain BL21(DE3) by nickel affinity chromatography and gel filtration to over 95% purity [Nieuwenhuizen 2015]
Names used in Actinidia chinensis: AcTPS1 [Nieuwenhuizen 2015]; terpene synthase1 [Nieuwenhuizen 2015]; TPS1 [Nieuwenhuizen 2015]

Protein in Lavandula angustifolia: Q2XSC6 [Landmann 2007]
Substrates and products in Lavandula angustifolia: geranyl diphosphate -> terpinolene + diphosphate (product: products are 39% (R)-(+)-limonene, 22% terpinolene, 16% (1R,5S)-(+)-camphene, 14% (1R,5R)-(+)-alpha-pinene, 8% betamyrcene and traces of alpha-phellandrene. Product pattern changes markedly to 46% limonene, 9% terpinolene, 23% alpha-pinene, 5% beta-myrcene and 4% a-phellandrene, when Mn2+ is supplied instead of Mg2+) [Landmann 2007]; no substrates: farnesyl diphosphate, geranylgeranyl diphosphate [Landmann 2007]
Metals and ions in Lavandula angustifolia: Mg2+ (or Mn2+, reuired. Optimum concentraion 50 mM) [Landmann 2007]; Mn2+ (or Mg2+, required. Optimum concentration 0.2 mM, 68% of the efficieny with Mg2+. Product pattern changes markedly to 46% limonene, 9% terpinolene, 23% alpha-pinene, 5% beta-myrcene and 4% alpha-phellandrene, when Mn2+ is supplied instead of Mg2+) [Landmann 2007]
KM in Lavandula angustifolia: 0.0474 mM for geranyl diphosphate (pH 7.0, 30°C) [Landmann 2007]
kcat/KM in Lavandula angustifolia: 0.255 mM-1 s-1 for geranyl diphosphate (pH 7.0, 30°C) [Landmann 2007]
Source tissue in Lavandula angustifolia: flower [Landmann 2007]; leaf [Landmann 2007]
Subunits in Lavandula angustifolia: x * 70300, SDS-PAGE [Landmann 2007]
Molecular weight in Lavandula angustifolia: 70300 Da (x * 70300, SDS-PAGE) [Landmann 2007]
pH optimum in Lavandula angustifolia: 7 [Landmann 2007]
Temperature optimum in Lavandula angustifolia: 30 °C [Landmann 2007]
Cloning in Lavandula angustifolia: expression in Escherichia coli [Landmann 2007]
Names used in Lavandula angustifolia: limonene synthase [Landmann 2007]; LIMS [Landmann 2007]

Protein in Actinidia arguta: A0A075EAR1 (cv. Hortgem Tahi) [Nieuwenhuizen 2015]
Natural substrates and products in Actinidia arguta: geranyl diphosphate -> terpinolene + diphosphate [Nieuwenhuizen 2015]
Substrates and products in Actinidia arguta: AcTPS1 produces the noncyclic monoterpenes geraniol and beta-myrcene as the major products rather than 1,8-cineole, which is the predominant terpene associated with Actinidia chinensis fruit. Transgenic tobacco leaves expressing AcTPS1 produce beta-myrcene in low amounts as the only gene-specific product. Farnesyl diphosphate is no substrate [Nieuwenhuizen 2015]
Metals and ions in Actinidia arguta: Mg2+ (activates, Km is 1.5 mM) [Nieuwenhuizen 2015]; Mn2+ (activates, preferred, Km is 0.020 mM) [Nieuwenhuizen 2015]; requirement for a divalent metal ion cofactor. AcTPS1 favors Mn2+ over Mg2+ and shows a 2fold increase in Vmax with Mn2+ compared to Mg2+. K+ has no effect the enzyme activity [Nieuwenhuizen 2015]
Function in Actinidia arguta: evolution (Actinidia arguta AaTPS1 and Actinidia chinensis AcTPS1 likely originate from a common ancestral gene, phylogenetic analysis of the AaTPS1 and AcTPS1) [Nieuwenhuizen 2015]; physiological function (high rates of terpinolene production in ripe Actinidia arguta fruit are correlated with increasing gene and protein expression of Actinidia arguta terpene synthase1 (AaTPS1) and correlates with an increase in transcript levels of the 2-C-methyl-D-erythritol 4-phosphate pathway enzyme 1-deoxy-D-xylulose-5-phosphate synthase (DXS). DXS is likely to be the key step in regulating 2-C-methyl-D-erythritol 4-phosphate substrate flux in kiwifruit. Transcription factors AaNAC2, AaNAC3, and AaNAC4 bind a 28-bp fragment of the proximal NAC binding site in the AaTPS1 promoter but not the Actinidia chinensis AcTPS1 promoter, where the NAC binding site is mutated. Importance of NAC transcription factors in controlling monoterpene production and other traits in ripening fruits. Ripe fruits of Actinidia arguta have a very high amount of terpene volatiles released as compared to other Actinidia species fruits, overview) [Nieuwenhuizen 2015]
Localisation in Actinidia arguta: chloroplast [Nieuwenhuizen 2015]
Source tissue in Actinidia arguta: fruit (ripe, AaTPS1 expression increases sharply during fruit ripening, with the highest levels of expression being found in overripe fruit) [Nieuwenhuizen 2015]; rates of volatile terpene release by Actinidia arguta cv. Hortgem Tahi and Actinidia chinensis cv. Hort16A during fruit development and ripening [Nieuwenhuizen 2015]
Cloning in Actinidia arguta: gene TPS1, phylogenetic analysis, quantitative PCR enzyme expression analysis, comparative promoter analysis identifies potential NAC for no apical meristem (NAM), Arabidopsis transcription activation factor (ATAF), and cup-shaped cotyledon (CUC)-domain transcription factor and ethylene-insensitive3-like transcription factor (TF) binding sites in the AaTPS1 promoter, and cloned members of both TF classes are able to activate the AaTPS1 promoter in transient assays. AaNAC2, AaNAC3, and AaNAC4 bind a 28-bp fragment of the proximal NAC binding site in the AaTPS1 promoter but not the Actinidia chinensis AcTPS1 promoter, where the NAC binding site is mutated, recombinant expression of His-tagged enzyme in Escherichia coli strain BL21(DE3). Transgenic tobacco leaves expressing AcTPS1 produce beta-myrcene in low amounts as the only gene-specific product [Nieuwenhuizen 2015]
Purification in Actinidia arguta: recombinant His-tagged enzyme from Escherichia coli strain BL21(DE3) by nickel affinity chromatography and gel filtration to over 95% purity [Nieuwenhuizen 2015]
Names used in Actinidia arguta: AaTPS1 [Nieuwenhuizen 2015]; TPS1 [Nieuwenhuizen 2015]

Protein in Melaleuca alternifolia: studied in [Keszei 2010, Bustos-Segura 2017]
Natural substrates and products in Melaleuca alternifolia: geranyl diphosphate -> terpinolene + diphosphate [Bustos-Segura 2017]
Function in Melaleuca alternifolia: evolution (transcriptome analysis of the 3 cardinal terpene chemotypes of Melaleuca alternifolia in young leaves, mature leaves, and stem and compared transcript abundance to variation in the constitutive profile of terpenes. The three cardinal chemotypes are dominated by terpinen-4-ol, terpinolene or 1,8-cineole and their biosynthetically related compounds. Chemotype 2 plants (dominated by terpinolene) show a greater degree of differential gene expression compared to the other chemotypes, which might be related to the isolation of plant populations that exhibit this chemotype and the possibility that the terpinolene synthase gene in Melaleuca alternifolia is derived by introgression from a closely related species, Melaleuca trichostachya, multivariate analyses, overview) [Bustos-Segura 2017]; physiological function (quantitative terpene variation is highly influenced by the combined expression of genes in the methylerythritol 4-phosphate (MEP) pathway, all tissues from chemotype 2 plants contain more terpinolene and 1,8-cineole, very low contents in chemotype 1, and no terpinolene in chemotype 3, determination of total terpene concentration for the three cardinal chemotypes in Melaleuca alternifolia, overview. Emissions from the plants are dominated by the following compounds: chemotype 1 by p-cymene and gamma-terpinene with terpinene-4-ol being the third most abundant compound, chemotype 2 by p-cymene, terpinolene, alpha-pinene, limonene and 1,8-cineole, and chemotype 5 by 1,8-cineole, alpha-pinene and limonene) [Bustos-Segura 2017]
Localisation in Melaleuca alternifolia: chloroplast [Bustos-Segura 2017]
Source tissue in Melaleuca alternifolia: leaf (young leaves of chemotype 2 contain a lower proportion of terpinolene than mature leaves) [Bustos-Segura 2017]; transcriptome analysis of the 3 cardinal terpene chemotypes of Melaleuca alternifolia in young leaves, mature leaves, and stem and compared transcript abundance to variation in the constitutive profile of terpenes [Bustos-Segura 2017]
Cloning in Melaleuca alternifolia: transcriptome sequencing and genotyping, quantitative terpene variation is highly influenced by the combined expression of genes in the MEP pathway [Bustos-Segura 2017]
Names used in Melaleuca alternifolia: MaTln [Bustos-Segura 2017]

Protein in Picea abies: JF67 (Q84SM8) [Fäldt 2003]
Substrates and products in Picea abies: geranyl diphosphate -> terpinolene + diphosphate (product: 78% (+)-car-3-ene plus 11% terpinolene plus minor products) [Fäldt 2003]; no oxygenated or phosphorylated monoterpenes are found in detectable amounts [Fäldt 2003]
Expression in Picea abies: up-regulated (treatment with methyl jasmonate induces transient transcript accumulation in stem tissues) [Fäldt 2003]
Subunits in Picea abies: x * 71912, calculated [Fäldt 2003]
Molecular weight in Picea abies: 71912 Da (x * 71912, calculated) [Fäldt 2003]
pI in Picea abies: 6.2 (calculated) [Fäldt 2003]
Cloning in Picea abies: expression in Escherichia coli [Fäldt 2003]
Names used in Picea abies: JF67 [Fäldt 2003]

Protein in Abies grandis: ag9 (Q9M7D0) [Bohlmann 1999]
Substrates and products in Abies grandis: geranyl diphosphate -> terpinolene + diphosphate (product: 42% terpinolene, 18% (-)-alpha-pinene, 11% (-)-limonene, 10% (-)-beta-pinene plus several minor products) [Bohlmann 1999]; entire product set is derived in stereochemically consistent fashion via (-)-3S-linalyl diphosphate as intermediate [Bohlmann 1999]
Post-translational modification in Abies grandis: proteolytic modification (sequence contains a putative plastid targeting signal) [Bohlmann 1999]
Cloning in Abies grandis: expression in Escherichia coli [Bohlmann 1999]
Names used in Abies grandis: ag9 [Bohlmann 1999]

Protein in Pseudotsuga menziesii: TPS2 (Q4QSN6) [Huber 2005]
Substrates and products in Pseudotsuga menziesii: geranyl diphosphate -> terpinolene + diphosphate (product: main product terpinolene, plus minor products (+)-alpha-pinene, gamma-terpinene, alpha-terpinene, (-)-limonene, sabinene, (-)-beta-pinene, and 3-carene) [Huber 2005]; no substrates: farnesyl diphosphate, geranygeranyl diphosphate [Huber 2005]
Names used in Pseudotsuga menziesii: TPS2 [Huber 2005]

Organism in unnamed organism: Hesperocyparis lusitanica [De Alwis 2009]

References:
[Croteau 1989] Croteau, R.; Satterwhite, D.M. Biosynthesis of monoterpenes: Stereochemical implications of acyclic and monocyclic olefin formation by (+)- and (-)-pinene cyclases from sage (1989), J. Biol. Chem., 264, 15309-15315.
[Landmann 2007] Landmann, C.; Fink, B.; Festner, M.; Dregus, M.; Engel, K.H.; Schwab, W. Cloning and functional characterization of three terpene synthases from lavender (Lavandula angustifolia) (2007), Arch. Biochem. Biophys., 465, 417-429.
[Huber 2005] Huber, D.P.; Philippe, R.N.; Godard, K.A.; Sturrock, R.N.; Bohlmann, J. Characterization of four terpene synthase cDNAs from methyl jasmonate-induced Douglas-fir, Pseudotsuga menziesii (2005), Phytochemistry, 66, 1427-1439.
[Bohlmann 1999] Bohlmann, J.; Phillips, M.; Ramachandiran, V.; Katoh, S.; Croteau, R. cDNA cloning, characterization, and functional expression of four new monoterpene synthase members of the Tpsd gene family from grand fir (Abies grandis) (1999), Arch. Biochem. Biophys., 368, 232-243.
[Keszei 2010] Keszei, A.; Hassan, Y.; Foley, W.J. A Biochemical Interpretation of Terpene Chemotypes in Melaleuca alternifolia (2010), J. Chem. Ecol., 36, 652-661.
[De Alwis 2009] De Alwis, R.; Fujita, K.; Ashitani, T.; Kuroda, K. Volatile and non-volatile monoterpenes produced by elicitor-stimulated Cupressus lusitanica cultured cells (2009), J. Plant Physiol., 166, 720-728.
[Fäldt 2003] Fäldt, J.; Martin, D.; Miller, B.; Rawat, S.; Bohlmann, J. Traumatic resin defense in Norway spruce (Picea abies): methyl jasmonate-induced terpene synthase gene expression, and cDNA cloning and functional characterization of (+)-3-carene synthase (2003), Plant Mol. Biol., 51, 119-133.
[Roach 2014] Roach, C.R.; Hall, D.E.; Zerbe, P.; Bohlmann, J. Plasticity and evolution of (+)-3-carene synthase and (-)-sabinene synthase functions of a Sitka spruce monoterpene synthase gene family associated with weevil resistance (2014), J. Biol. Chem., 289, 23859-23869.
[Bustos-Segura 2017] Bustos-Segura, C.; Padovan, A.; Kainer, D.; Foley, W.J.; Kuelheim, C. Transcriptome analysis of terpene chemotypes of Melaleuca alternifolia across different tissues (2017), Plant Cell Environ., 40, 2406-2425 .
[Nieuwenhuizen 2015] Nieuwenhuizen, N.J.; Chen, X.; Wang, M.Y.; Matich, A.J.; Perez, R.L.; Allan, A.C.; Green, S.A.; Atkinson, R.G. Natural variation in monoterpene synthesis in kiwifruit transcriptional regulation of terpene synthases by NAC and ethylene-insensitive3-like transcription factors (2015), Plant Physiol., 167, 1243-1258 .